MNXR117106: long-chain acyl-[acyl-carrier-protein] reductase

Reaction: NAD(P) + octadecanal + a soluble [acyl-carrier protein] = NAD(P)H + a stearoyl-[acp]
Not balanced or not checked.
EC numbers: 1.2.1.80 (long-chain acyl-[acyl-carrier-protein] reductase)

The same reaction in each source database:
- MetaCyc RXN-11707: octadecanal + NAD(P)+ + a soluble [acyl-carrier protein] <= a stearoyl-[acp] + NAD(P)H + H+
